Equation: alpha-D-ribose 1,5-bisphosphate = D-ribulose 1,5-bisphosphate
Left side:
- alpha-D-ribose 1,5-bisphosphate [α-D-ribose 1,5-bisphosphate(4−)]: CHEBI:68688; formula C5H8O11P2, charge -4; SMILES O=P([O-])([O-])OC[C@H]1O[C@H](OP(=O)([O-])[O-])[C@H](O)[C@@H]1O
Right side:
- D-ribulose 1,5-bisphosphate [D-ribulose 1,5-bisphosphate(4−)]: CHEBI:57870; formula C5H8O11P2, charge -4; SMILES O=C(COP(=O)([O-])[O-])[C@H](O)[C@H](O)COP(=O)([O-])[O-]
Reaction SMILES (left to right): O=P([O-])([O-])OC[C@H]1O[C@H](OP(=O)([O-])[O-])[C@H](O)[C@@H]1O>>O=C(COP(=O)([O-])[O-])[C@H](O)[C@H](O)COP(=O)([O-])[O-]
Status: approved, chemically balanced.

Enzymes curated in Swiss-Prot (8 proteins, 8 organisms):
- Haloterrigena turkmenica (strain ATCC 51198 / DSM 5511 / JCM 9101 / NCIMB 13204 / VKM B-1734 / 4k) (Halococcus turkmenicus): Htur_0571 (D2RW80; physiological direction left-to-right; experimental; PMID:36434094)
- Thermococcus kodakarensis (strain ATCC BAA-918 / JCM 12380 / KOD1) (Pyrococcus kodakaraensis (strain KOD1)): TK0185 (Q5JFM9; experimental; PMID:17303759, PMID:22511789, PMID:23065974)
- Archaeoglobus fulgidus (strain ATCC 49558 / DSM 4304 / JCM 9628 / NBRC 100126 / VC-16): AF_2037 (O28242; by sequence model)
- Haloferax volcanii (strain ATCC 29605 / DSM 3757 / JCM 8879 / NBRC 14742 / NCIMB 2012 / VKM B-1768 / DS2) (Halobacterium volcanii): HVO_0966 (D4GV73; by sequence model)
- Methanocaldococcus jannaschii (strain ATCC 43067 / DSM 2661 / JAL-1 / JCM 10045 / NBRC 100440) (Methanococcus jannaschii): MJ0122 (Q57586; by sequence model)
- Pyrococcus abyssi (strain GE5 / Orsay): PYRAB01930 (Q9V281; by sequence model)
- Pyrococcus furiosus (strain ATCC 43587 / DSM 3638 / JCM 8422 / Vc1): PF0122 (Q8U4G6; by sequence model)
- Pyrococcus horikoshii (strain ATCC 700860 / DSM 12428 / JCM 9974 / NBRC 100139 / OT-3): PH0208 (O57947; by sequence model)

Literature: PMID:15375115, PMID:17303759, PMID:23065974, PMID:22511789

Enzyme classification: EC 5.3.1.29, ribose-1,5-bisphosphate isomerase
Gene Ontology function: GO:0043917 ribose 1,5-bisphosphate isomerase activity
Cross-references: MetaCyc RXN-8801; KEGG R10555
Rhea entry RHEA:32243.
